NPR2: innate immunity interactions
Curated in InnateDB. Organism: Homo sapiens.

EP300 interacts with NPR2 (physical association; NPR2 dna). chromatin immunoprecipitation assays, T cell, T-lymphocyte cell line, PMID 15286281